D-ribose degradation in Escherichia coli (strain SE11)

Class: Carbohydrate metabolism

Sub-pathway: D-ribose 5-phosphate from beta-D-ribopyranose
Step 1 of 2: D-ribose pyranase, gene rbsD (ECSE_4038), UniProt B6I3Y5, EC 5.4.99.62
  beta-D-ribopyranose = beta-D-ribofuranose [RHEA:25432]
  Location: Cytoplasm
  Evidence for the pathway: by sequence model
